MNXR159909: O-antigen group O:35 polymerase yielding a short O antigen length (15 repeat units)

Reaction: Periplasmic O antigen group O:35 polysaccharide with a short chain length (15 repeat units) + 4 undecaprenyl diphosphate = 5 Periplasmic O antigen group O:35 repeat unit on undecaprenyl diphosphate carrier
Not balanced or not checked.

The same reaction in each source database:
- BiGG OA35PST (O-antigen group O:35 polymerase yielding a short O antigen length (15 repeat units)): 4 Undecaprenyl diphosphate + Periplasmic O antigen group O:35 polysaccharide with a short chain length (15 repeat units) = 5 Periplasmic O antigen group O:35 repeat unit on undecaprenyl diphosphate carrier
